Left side:
- cyclo(L-arginyl-L-dehydrotyrosyl) [cyclo(L-arginyl-L-dehydrotyrosyl)(+1)]: CHEBI:230544; formula C15H20N5O3, charge 1; SMILES NC(=[NH2+])NCCC[C@@H]1NC(=O)/C(=C/c2ccc(O)cc2)NC1=O
- AH2 [hydrogen donor]: CHEBI:17499; formula H2R, charge 0; SMILES [H]*[H]
- O2 [dioxygen]: CHEBI:15379; formula O2, charge 0; SMILES O=O
Right side:
- cyclo(L-arginyl-(Z)-dehydro-3,4-dihydroxytyrosyl): CHEBI:231272; formula C15H20N5O4, charge 1; SMILES NC(=[NH2+])NCCC[C@@H]1NC(=O)/C(=C/c2ccc(O)c(O)c2)NC1=O
- A [hydrogen acceptor]: CHEBI:13193; formula R, charge 0; SMILES *
- H2O [water]: CHEBI:15377; formula H2O, charge 0; SMILES O
Reaction SMILES (left to right): NC(=[NH2+])NCCC[C@@H]1NC(=O)/C(=C/C2=CC=C(O)C=C2)NC1=O.[H]*[H].O=O>>NC(=[NH2+])NCCC[C@@H]1NC(=O)/C(=C/C2=CC=C(O)C(O)=C2)NC1=O.*.[H]O[H]
Status: approved, chemically balanced.

Enzymes curated in Swiss-Prot (1 proteins, 1 organisms):
- Aspergillus thermomutatus (Neosartorya pseudofischeri): ankC, FAD-dependent monooxygenase ankC (A0A397HQ89; physiological direction left-to-right; experimental; PMID:36702957)

Literature: PMID:36702957

These participants make up RHEA:80211: cyclo(L-arginyl-L-dehydrotyrosyl) + AH2 + O2 = cyclo(L-arginyl-(Z)-dehydro-3,4-dihydroxytyrosyl) + A + H2O
